Curated chemical-gene interactions, Comparative Toxicogenomics Database
Organism: Danio rerio

Effects on cell and tissue processes:
- [Cadmium affects metabolic process] which results in increased abundance of the compound, in Intestines (PMID 39288879)
- [[Cadmium co-treated with [Polypropylenes results in increased abundance of Microplastics]] affects metabolic process] which results in increased abundance of the compound, in Intestines (PMID 39288879)
- [[Polyvinyl Chloride results in increased abundance of Microplastics] which affects metabolic process] which results in increased abundance of the compound, in Intestines (PMID 39288879)

Compound: sepiapterin (MeSH C016727)
